Candidate Homo sapiens genes, from OCR of the figure and alias matching: VAV2, RHOA, CDC42

Caption: p120catenin regulation of Rho-GTPase signalling. Depending on its localization, p120catenin shows distinct modes of regulation of Rho-GTPases. Cytosolic p120catenin regulates Rho-GTPases by direct association with RhoA. p120catenin functions as a RhoGDI, inhibiting RhoA by sequestering it in its inactive form (RhoA-GDP). Membrane-associated p120catenin inhibits RhoA by interacting with p190RhoGAP, a protein which increases RhoA GTPase activity. In parallel, cytosolic p120catenin activates Cdc42 and Rac1 by associating with the exchange factor Vav2, which promotes the GTP loading on these two GTPases. Moreover, p120catenin can indirectly decrease RhoA activity via Rac1. GTP-bound Rac1 activates p190RhoGAP via a pathway involving reactive oxygen species (ROS) and low molecular weight protein tyrosine phosphatases (LMW-PTPs). Moreover, p120catenin regulates Rho-GTPase signalling by interacting with downstream targets. For instance, cytosolic p120catenin interacts with N-WASP to enhance Cdc42-dependent actin polymerization. It also inhibit myosin phosphatase rho-interacting protein (Mrip), an antagonist of Rho/ROCK signal.
Paper: p120catenin alteration in cancer and its role in tumour invasion. Florent Peglion, et al. Philos Trans R Soc Lond B Biol Sci. 2013 Nov 5;368(1629):20130015. PMC3785965, F4
Pathway figure: p120catenin regulation of Rho-GTPase signalling
